entinostat (part 12 of 13)
Homo sapiens, Comparative Toxicogenomics Database, MeSH C118739

- [NOG protein co-treated with entinostat co-treated with dorsomorphin co-treated with 4-(5-benzo(1,3)dioxol-5-yl-4-pyridin-2-yl-1H-imidazol-2-yl)benzamide] results in increased expression of RPL22L1 mRNA (PMID 27188386)
- [NOG protein co-treated with entinostat co-treated with dorsomorphin co-treated with 4-(5-benzo(1,3)dioxol-5-yl-4-pyridin-2-yl-1H-imidazol-2-yl)benzamide] results in increased expression of RPP25 mRNA (PMID 27188386)
- [NOG protein co-treated with entinostat co-treated with dorsomorphin co-treated with 4-(5-benzo(1,3)dioxol-5-yl-4-pyridin-2-yl-1H-imidazol-2-yl)benzamide] results in increased expression of RPRML mRNA (PMID 27188386)
- [NOG protein co-treated with entinostat co-treated with dorsomorphin co-treated with 4-(5-benzo(1,3)dioxol-5-yl-4-pyridin-2-yl-1H-imidazol-2-yl)benzamide] results in increased expression of RPRM mRNA (PMID 27188386)
- [NOG protein co-treated with entinostat co-treated with dorsomorphin co-treated with 4-(5-benzo(1,3)dioxol-5-yl-4-pyridin-2-yl-1H-imidazol-2-yl)benzamide] results in increased expression of RPS24 mRNA (PMID 27188386)
- [NOG protein co-treated with entinostat co-treated with dorsomorphin co-treated with 4-(5-benzo(1,3)dioxol-5-yl-4-pyridin-2-yl-1H-imidazol-2-yl)benzamide] results in increased expression of RRBP1 mRNA (PMID 27188386)
- [NOG protein co-treated with entinostat co-treated with dorsomorphin co-treated with 4-(5-benzo(1,3)dioxol-5-yl-4-pyridin-2-yl-1H-imidazol-2-yl)benzamide] results in increased expression of RTN4IP1 mRNA (PMID 27188386)
- [NOG protein co-treated with entinostat co-treated with dorsomorphin co-treated with 4-(5-benzo(1,3)dioxol-5-yl-4-pyridin-2-yl-1H-imidazol-2-yl)benzamide] results in increased expression of RTP1 mRNA (PMID 27188386)
- [NOG protein co-treated with entinostat co-treated with dorsomorphin co-treated with 4-(5-benzo(1,3)dioxol-5-yl-4-pyridin-2-yl-1H-imidazol-2-yl)benzamide] results in increased expression of RUNX1T1 mRNA (PMID 27188386)
- [NOG protein co-treated with entinostat co-treated with dorsomorphin co-treated with 4-(5-benzo(1,3)dioxol-5-yl-4-pyridin-2-yl-1H-imidazol-2-yl)benzamide] results in increased expression of RUNX3 mRNA (PMID 27188386)
- [NOG protein co-treated with entinostat co-treated with dorsomorphin co-treated with 4-(5-benzo(1,3)dioxol-5-yl-4-pyridin-2-yl-1H-imidazol-2-yl)benzamide] results in increased expression of S100A10 mRNA (PMID 27188386)
- [NOG protein co-treated with entinostat co-treated with dorsomorphin co-treated with 4-(5-benzo(1,3)dioxol-5-yl-4-pyridin-2-yl-1H-imidazol-2-yl)benzamide] results in increased expression of S100A4 mRNA (PMID 27188386)
- [NOG protein co-treated with entinostat co-treated with dorsomorphin co-treated with 4-(5-benzo(1,3)dioxol-5-yl-4-pyridin-2-yl-1H-imidazol-2-yl)benzamide] results in increased expression of S100A6 mRNA (PMID 27188386)
- [NOG protein co-treated with entinostat co-treated with dorsomorphin co-treated with 4-(5-benzo(1,3)dioxol-5-yl-4-pyridin-2-yl-1H-imidazol-2-yl)benzamide] results in increased expression of S1PR5 mRNA (PMID 27188386)
- [NOG protein co-treated with entinostat co-treated with dorsomorphin co-treated with 4-(5-benzo(1,3)dioxol-5-yl-4-pyridin-2-yl-1H-imidazol-2-yl)benzamide] results in increased expression of SAMHD1 mRNA (PMID 27188386)
- [NOG protein co-treated with entinostat co-treated with dorsomorphin co-treated with 4-(5-benzo(1,3)dioxol-5-yl-4-pyridin-2-yl-1H-imidazol-2-yl)benzamide] results in increased expression of SC5D mRNA (PMID 27188386)
- [NOG protein co-treated with entinostat co-treated with dorsomorphin co-treated with 4-(5-benzo(1,3)dioxol-5-yl-4-pyridin-2-yl-1H-imidazol-2-yl)benzamide] results in increased expression of SCARB1 mRNA (PMID 27188386)
- [NOG protein co-treated with entinostat co-treated with dorsomorphin co-treated with 4-(5-benzo(1,3)dioxol-5-yl-4-pyridin-2-yl-1H-imidazol-2-yl)benzamide] results in increased expression of SCG3 mRNA (PMID 27188386)
- [NOG protein co-treated with entinostat co-treated with dorsomorphin co-treated with 4-(5-benzo(1,3)dioxol-5-yl-4-pyridin-2-yl-1H-imidazol-2-yl)benzamide] results in increased expression of SCGB3A2 mRNA (PMID 27188386)
- [NOG protein co-treated with entinostat co-treated with dorsomorphin co-treated with 4-(5-benzo(1,3)dioxol-5-yl-4-pyridin-2-yl-1H-imidazol-2-yl)benzamide] results in increased expression of SCNN1A mRNA (PMID 27188386)
- [NOG protein co-treated with entinostat co-treated with dorsomorphin co-treated with 4-(5-benzo(1,3)dioxol-5-yl-4-pyridin-2-yl-1H-imidazol-2-yl)benzamide] results in increased expression of SCNN1G mRNA (PMID 27188386)
- [NOG protein co-treated with entinostat co-treated with dorsomorphin co-treated with 4-(5-benzo(1,3)dioxol-5-yl-4-pyridin-2-yl-1H-imidazol-2-yl)benzamide] results in increased expression of SEC24D mRNA (PMID 27188386)
- [NOG protein co-treated with entinostat co-treated with dorsomorphin co-treated with 4-(5-benzo(1,3)dioxol-5-yl-4-pyridin-2-yl-1H-imidazol-2-yl)benzamide] results in increased expression of SEL1L3 mRNA (PMID 27188386)
- [NOG protein co-treated with entinostat co-treated with dorsomorphin co-treated with 4-(5-benzo(1,3)dioxol-5-yl-4-pyridin-2-yl-1H-imidazol-2-yl)benzamide] results in increased expression of SELENOP mRNA (PMID 27188386)
- [NOG protein co-treated with entinostat co-treated with dorsomorphin co-treated with 4-(5-benzo(1,3)dioxol-5-yl-4-pyridin-2-yl-1H-imidazol-2-yl)benzamide] results in increased expression of SEMA3B mRNA (PMID 27188386)
- [NOG protein co-treated with entinostat co-treated with dorsomorphin co-treated with 4-(5-benzo(1,3)dioxol-5-yl-4-pyridin-2-yl-1H-imidazol-2-yl)benzamide] results in increased expression of SEMA3E mRNA (PMID 27188386)
- [NOG protein co-treated with entinostat co-treated with dorsomorphin co-treated with 4-(5-benzo(1,3)dioxol-5-yl-4-pyridin-2-yl-1H-imidazol-2-yl)benzamide] results in increased expression of SEMA6A mRNA (PMID 27188386)
- [NOG protein co-treated with entinostat co-treated with dorsomorphin co-treated with 4-(5-benzo(1,3)dioxol-5-yl-4-pyridin-2-yl-1H-imidazol-2-yl)benzamide] results in increased expression of SEPTIN6 mRNA (PMID 27188386)
- [NOG protein co-treated with entinostat co-treated with dorsomorphin co-treated with 4-(5-benzo(1,3)dioxol-5-yl-4-pyridin-2-yl-1H-imidazol-2-yl)benzamide] results in increased expression of SERPINA5 mRNA (PMID 27188386)
- [NOG protein co-treated with entinostat co-treated with dorsomorphin co-treated with 4-(5-benzo(1,3)dioxol-5-yl-4-pyridin-2-yl-1H-imidazol-2-yl)benzamide] results in increased expression of SERPINB6 mRNA (PMID 27188386)
- [NOG protein co-treated with entinostat co-treated with dorsomorphin co-treated with 4-(5-benzo(1,3)dioxol-5-yl-4-pyridin-2-yl-1H-imidazol-2-yl)benzamide] results in increased expression of SERPINB9 mRNA (PMID 27188386)
- [NOG protein co-treated with entinostat co-treated with dorsomorphin co-treated with 4-(5-benzo(1,3)dioxol-5-yl-4-pyridin-2-yl-1H-imidazol-2-yl)benzamide] results in increased expression of SERPINE1 mRNA (PMID 27188386)
- [NOG protein co-treated with entinostat co-treated with dorsomorphin co-treated with 4-(5-benzo(1,3)dioxol-5-yl-4-pyridin-2-yl-1H-imidazol-2-yl)benzamide] results in increased expression of SEZ6 mRNA (PMID 27188386)
- [NOG protein co-treated with entinostat co-treated with dorsomorphin co-treated with 4-(5-benzo(1,3)dioxol-5-yl-4-pyridin-2-yl-1H-imidazol-2-yl)benzamide] results in increased expression of SFMBT2 mRNA (PMID 27188386)
- [NOG protein co-treated with entinostat co-treated with dorsomorphin co-treated with 4-(5-benzo(1,3)dioxol-5-yl-4-pyridin-2-yl-1H-imidazol-2-yl)benzamide] results in increased expression of SGK3 mRNA (PMID 27188386)
- [NOG protein co-treated with entinostat co-treated with dorsomorphin co-treated with 4-(5-benzo(1,3)dioxol-5-yl-4-pyridin-2-yl-1H-imidazol-2-yl)benzamide] results in increased expression of SH2B3 mRNA (PMID 27188386)
- [NOG protein co-treated with entinostat co-treated with dorsomorphin co-treated with 4-(5-benzo(1,3)dioxol-5-yl-4-pyridin-2-yl-1H-imidazol-2-yl)benzamide] results in increased expression of SH2D3A mRNA (PMID 27188386)
- [NOG protein co-treated with entinostat co-treated with dorsomorphin co-treated with 4-(5-benzo(1,3)dioxol-5-yl-4-pyridin-2-yl-1H-imidazol-2-yl)benzamide] results in increased expression of SH3KBP1 mRNA (PMID 27188386)
- [NOG protein co-treated with entinostat co-treated with dorsomorphin co-treated with 4-(5-benzo(1,3)dioxol-5-yl-4-pyridin-2-yl-1H-imidazol-2-yl)benzamide] results in increased expression of SHB mRNA (PMID 27188386)
- [NOG protein co-treated with entinostat co-treated with dorsomorphin co-treated with 4-(5-benzo(1,3)dioxol-5-yl-4-pyridin-2-yl-1H-imidazol-2-yl)benzamide] results in increased expression of SHE mRNA (PMID 27188386)
- [NOG protein co-treated with entinostat co-treated with dorsomorphin co-treated with 4-(5-benzo(1,3)dioxol-5-yl-4-pyridin-2-yl-1H-imidazol-2-yl)benzamide] results in increased expression of SHFL mRNA (PMID 27188386)
- [NOG protein co-treated with entinostat co-treated with dorsomorphin co-treated with 4-(5-benzo(1,3)dioxol-5-yl-4-pyridin-2-yl-1H-imidazol-2-yl)benzamide] results in increased expression of SKAP2 mRNA (PMID 27188386)
- [NOG protein co-treated with entinostat co-treated with dorsomorphin co-treated with 4-(5-benzo(1,3)dioxol-5-yl-4-pyridin-2-yl-1H-imidazol-2-yl)benzamide] results in increased expression of SLC10A4 mRNA (PMID 27188386)
- [NOG protein co-treated with entinostat co-treated with dorsomorphin co-treated with 4-(5-benzo(1,3)dioxol-5-yl-4-pyridin-2-yl-1H-imidazol-2-yl)benzamide] results in increased expression of SLC15A3 mRNA (PMID 27188386)
- [NOG protein co-treated with entinostat co-treated with dorsomorphin co-treated with 4-(5-benzo(1,3)dioxol-5-yl-4-pyridin-2-yl-1H-imidazol-2-yl)benzamide] results in increased expression of SLC16A1-AS1 mRNA (PMID 27188386)
- [NOG protein co-treated with entinostat co-treated with dorsomorphin co-treated with 4-(5-benzo(1,3)dioxol-5-yl-4-pyridin-2-yl-1H-imidazol-2-yl)benzamide] results in increased expression of SLC16A1 mRNA (PMID 27188386)
- [NOG protein co-treated with entinostat co-treated with dorsomorphin co-treated with 4-(5-benzo(1,3)dioxol-5-yl-4-pyridin-2-yl-1H-imidazol-2-yl)benzamide] results in increased expression of SLC18A2 mRNA (PMID 27188386)
- [NOG protein co-treated with entinostat co-treated with dorsomorphin co-treated with 4-(5-benzo(1,3)dioxol-5-yl-4-pyridin-2-yl-1H-imidazol-2-yl)benzamide] results in increased expression of SLC18B1 mRNA (PMID 27188386)
- [NOG protein co-treated with entinostat co-treated with dorsomorphin co-treated with 4-(5-benzo(1,3)dioxol-5-yl-4-pyridin-2-yl-1H-imidazol-2-yl)benzamide] results in increased expression of SLC24A3 mRNA (PMID 27188386)
- [NOG protein co-treated with entinostat co-treated with dorsomorphin co-treated with 4-(5-benzo(1,3)dioxol-5-yl-4-pyridin-2-yl-1H-imidazol-2-yl)benzamide] results in increased expression of SLC25A12 mRNA (PMID 27188386)
- [NOG protein co-treated with entinostat co-treated with dorsomorphin co-treated with 4-(5-benzo(1,3)dioxol-5-yl-4-pyridin-2-yl-1H-imidazol-2-yl)benzamide] results in increased expression of SLC2A3 mRNA (PMID 27188386)
- [NOG protein co-treated with entinostat co-treated with dorsomorphin co-treated with 4-(5-benzo(1,3)dioxol-5-yl-4-pyridin-2-yl-1H-imidazol-2-yl)benzamide] results in increased expression of SLC35D3 mRNA (PMID 27188386)
- [NOG protein co-treated with entinostat co-treated with dorsomorphin co-treated with 4-(5-benzo(1,3)dioxol-5-yl-4-pyridin-2-yl-1H-imidazol-2-yl)benzamide] results in increased expression of SLC35G2 mRNA (PMID 27188386)
- [NOG protein co-treated with entinostat co-treated with dorsomorphin co-treated with 4-(5-benzo(1,3)dioxol-5-yl-4-pyridin-2-yl-1H-imidazol-2-yl)benzamide] results in increased expression of SLC38A5 mRNA (PMID 27188386)
- [NOG protein co-treated with entinostat co-treated with dorsomorphin co-treated with 4-(5-benzo(1,3)dioxol-5-yl-4-pyridin-2-yl-1H-imidazol-2-yl)benzamide] results in increased expression of SLC39A14 mRNA (PMID 27188386)
- [NOG protein co-treated with entinostat co-treated with dorsomorphin co-treated with 4-(5-benzo(1,3)dioxol-5-yl-4-pyridin-2-yl-1H-imidazol-2-yl)benzamide] results in increased expression of SLC3A2 mRNA (PMID 27188386)
- [NOG protein co-treated with entinostat co-treated with dorsomorphin co-treated with 4-(5-benzo(1,3)dioxol-5-yl-4-pyridin-2-yl-1H-imidazol-2-yl)benzamide] results in increased expression of SLC43A1 mRNA (PMID 27188386)
- [NOG protein co-treated with entinostat co-treated with dorsomorphin co-treated with 4-(5-benzo(1,3)dioxol-5-yl-4-pyridin-2-yl-1H-imidazol-2-yl)benzamide] results in increased expression of SLC44A3 mRNA (PMID 27188386)
- [NOG protein co-treated with entinostat co-treated with dorsomorphin co-treated with 4-(5-benzo(1,3)dioxol-5-yl-4-pyridin-2-yl-1H-imidazol-2-yl)benzamide] results in increased expression of SLC47A1 mRNA (PMID 27188386)
- [NOG protein co-treated with entinostat co-treated with dorsomorphin co-treated with 4-(5-benzo(1,3)dioxol-5-yl-4-pyridin-2-yl-1H-imidazol-2-yl)benzamide] results in increased expression of SLC4A11 mRNA (PMID 27188386)
- [NOG protein co-treated with entinostat co-treated with dorsomorphin co-treated with 4-(5-benzo(1,3)dioxol-5-yl-4-pyridin-2-yl-1H-imidazol-2-yl)benzamide] results in increased expression of SLC52A3 mRNA (PMID 27188386)
- [NOG protein co-treated with entinostat co-treated with dorsomorphin co-treated with 4-(5-benzo(1,3)dioxol-5-yl-4-pyridin-2-yl-1H-imidazol-2-yl)benzamide] results in increased expression of SLC7A10 mRNA (PMID 27188386)
- [NOG protein co-treated with entinostat co-treated with dorsomorphin co-treated with 4-(5-benzo(1,3)dioxol-5-yl-4-pyridin-2-yl-1H-imidazol-2-yl)benzamide] results in increased expression of SLC7A11 mRNA (PMID 27188386)
- [NOG protein co-treated with entinostat co-treated with dorsomorphin co-treated with 4-(5-benzo(1,3)dioxol-5-yl-4-pyridin-2-yl-1H-imidazol-2-yl)benzamide] results in increased expression of SLC7A3 mRNA (PMID 27188386)
- [NOG protein co-treated with entinostat co-treated with dorsomorphin co-treated with 4-(5-benzo(1,3)dioxol-5-yl-4-pyridin-2-yl-1H-imidazol-2-yl)benzamide] results in increased expression of SLC7A5 mRNA (PMID 27188386)
- [NOG protein co-treated with entinostat co-treated with dorsomorphin co-treated with 4-(5-benzo(1,3)dioxol-5-yl-4-pyridin-2-yl-1H-imidazol-2-yl)benzamide] results in increased expression of SLCO4A1 mRNA (PMID 27188386)
- [NOG protein co-treated with entinostat co-treated with dorsomorphin co-treated with 4-(5-benzo(1,3)dioxol-5-yl-4-pyridin-2-yl-1H-imidazol-2-yl)benzamide] results in increased expression of SLCO4C1 mRNA (PMID 27188386)
- [NOG protein co-treated with entinostat co-treated with dorsomorphin co-treated with 4-(5-benzo(1,3)dioxol-5-yl-4-pyridin-2-yl-1H-imidazol-2-yl)benzamide] results in increased expression of SLFN13 mRNA (PMID 27188386)
- [NOG protein co-treated with entinostat co-treated with dorsomorphin co-treated with 4-(5-benzo(1,3)dioxol-5-yl-4-pyridin-2-yl-1H-imidazol-2-yl)benzamide] results in increased expression of SLIT1 mRNA (PMID 27188386)
- [NOG protein co-treated with entinostat co-treated with dorsomorphin co-treated with 4-(5-benzo(1,3)dioxol-5-yl-4-pyridin-2-yl-1H-imidazol-2-yl)benzamide] results in increased expression of SMAD7 mRNA (PMID 27188386)
- [NOG protein co-treated with entinostat co-treated with dorsomorphin co-treated with 4-(5-benzo(1,3)dioxol-5-yl-4-pyridin-2-yl-1H-imidazol-2-yl)benzamide] results in increased expression of SMARCA2 mRNA (PMID 27188386)
- [NOG protein co-treated with entinostat co-treated with dorsomorphin co-treated with 4-(5-benzo(1,3)dioxol-5-yl-4-pyridin-2-yl-1H-imidazol-2-yl)benzamide] results in increased expression of SMIM24 mRNA (PMID 27188386)
- [NOG protein co-treated with entinostat co-treated with dorsomorphin co-treated with 4-(5-benzo(1,3)dioxol-5-yl-4-pyridin-2-yl-1H-imidazol-2-yl)benzamide] results in increased expression of SMIM3 mRNA (PMID 27188386)
- [NOG protein co-treated with entinostat co-treated with dorsomorphin co-treated with 4-(5-benzo(1,3)dioxol-5-yl-4-pyridin-2-yl-1H-imidazol-2-yl)benzamide] results in increased expression of SMIM43 mRNA (PMID 27188386)
- [NOG protein co-treated with entinostat co-treated with dorsomorphin co-treated with 4-(5-benzo(1,3)dioxol-5-yl-4-pyridin-2-yl-1H-imidazol-2-yl)benzamide] results in increased expression of SMKR1 mRNA (PMID 27188386)
- [NOG protein co-treated with entinostat co-treated with dorsomorphin co-treated with 4-(5-benzo(1,3)dioxol-5-yl-4-pyridin-2-yl-1H-imidazol-2-yl)benzamide] results in increased expression of SMOC2 mRNA (PMID 27188386)
- [NOG protein co-treated with entinostat co-treated with dorsomorphin co-treated with 4-(5-benzo(1,3)dioxol-5-yl-4-pyridin-2-yl-1H-imidazol-2-yl)benzamide] results in increased expression of SMPDL3B mRNA (PMID 27188386)
- [NOG protein co-treated with entinostat co-treated with dorsomorphin co-treated with 4-(5-benzo(1,3)dioxol-5-yl-4-pyridin-2-yl-1H-imidazol-2-yl)benzamide] results in increased expression of SOAT1 mRNA (PMID 27188386)
- [NOG protein co-treated with entinostat co-treated with dorsomorphin co-treated with 4-(5-benzo(1,3)dioxol-5-yl-4-pyridin-2-yl-1H-imidazol-2-yl)benzamide] results in increased expression of SOCS1 mRNA (PMID 27188386)
- [NOG protein co-treated with entinostat co-treated with dorsomorphin co-treated with 4-(5-benzo(1,3)dioxol-5-yl-4-pyridin-2-yl-1H-imidazol-2-yl)benzamide] results in increased expression of SOCS2 mRNA (PMID 27188386)
- [NOG protein co-treated with entinostat co-treated with dorsomorphin co-treated with 4-(5-benzo(1,3)dioxol-5-yl-4-pyridin-2-yl-1H-imidazol-2-yl)benzamide] results in increased expression of SOX8 mRNA (PMID 27188386)
- [NOG protein co-treated with entinostat co-treated with dorsomorphin co-treated with 4-(5-benzo(1,3)dioxol-5-yl-4-pyridin-2-yl-1H-imidazol-2-yl)benzamide] results in increased expression of SP140L mRNA (PMID 27188386)
- [NOG protein co-treated with entinostat co-treated with dorsomorphin co-treated with 4-(5-benzo(1,3)dioxol-5-yl-4-pyridin-2-yl-1H-imidazol-2-yl)benzamide] results in increased expression of SP5 mRNA (PMID 27188386)
- [NOG protein co-treated with entinostat co-treated with dorsomorphin co-treated with 4-(5-benzo(1,3)dioxol-5-yl-4-pyridin-2-yl-1H-imidazol-2-yl)benzamide] results in increased expression of SPAG1 mRNA (PMID 27188386)
- [NOG protein co-treated with entinostat co-treated with dorsomorphin co-treated with 4-(5-benzo(1,3)dioxol-5-yl-4-pyridin-2-yl-1H-imidazol-2-yl)benzamide] results in increased expression of SPINK2 mRNA (PMID 27188386)
- [NOG protein co-treated with entinostat co-treated with dorsomorphin co-treated with 4-(5-benzo(1,3)dioxol-5-yl-4-pyridin-2-yl-1H-imidazol-2-yl)benzamide] results in increased expression of SPMIP6 mRNA (PMID 27188386)
- [NOG protein co-treated with entinostat co-treated with dorsomorphin co-treated with 4-(5-benzo(1,3)dioxol-5-yl-4-pyridin-2-yl-1H-imidazol-2-yl)benzamide] results in increased expression of SPP1 mRNA (PMID 27188386)
- [NOG protein co-treated with entinostat co-treated with dorsomorphin co-treated with 4-(5-benzo(1,3)dioxol-5-yl-4-pyridin-2-yl-1H-imidazol-2-yl)benzamide] results in increased expression of SPTLC2 mRNA (PMID 27188386)
- [NOG protein co-treated with entinostat co-treated with dorsomorphin co-treated with 4-(5-benzo(1,3)dioxol-5-yl-4-pyridin-2-yl-1H-imidazol-2-yl)benzamide] results in increased expression of SREBF1 mRNA (PMID 27188386)
- [NOG protein co-treated with entinostat co-treated with dorsomorphin co-treated with 4-(5-benzo(1,3)dioxol-5-yl-4-pyridin-2-yl-1H-imidazol-2-yl)benzamide] results in increased expression of SRPX mRNA (PMID 27188386)
- [NOG protein co-treated with entinostat co-treated with dorsomorphin co-treated with 4-(5-benzo(1,3)dioxol-5-yl-4-pyridin-2-yl-1H-imidazol-2-yl)benzamide] results in increased expression of SSTR2 mRNA (PMID 27188386)
- [NOG protein co-treated with entinostat co-treated with dorsomorphin co-treated with 4-(5-benzo(1,3)dioxol-5-yl-4-pyridin-2-yl-1H-imidazol-2-yl)benzamide] results in increased expression of STAR mRNA (PMID 27188386)
- [NOG protein co-treated with entinostat co-treated with dorsomorphin co-treated with 4-(5-benzo(1,3)dioxol-5-yl-4-pyridin-2-yl-1H-imidazol-2-yl)benzamide] results in increased expression of STAT6 mRNA (PMID 27188386)
- [NOG protein co-treated with entinostat co-treated with dorsomorphin co-treated with 4-(5-benzo(1,3)dioxol-5-yl-4-pyridin-2-yl-1H-imidazol-2-yl)benzamide] results in increased expression of STC2 mRNA (PMID 27188386)
- [NOG protein co-treated with entinostat co-treated with dorsomorphin co-treated with 4-(5-benzo(1,3)dioxol-5-yl-4-pyridin-2-yl-1H-imidazol-2-yl)benzamide] results in increased expression of STEAP1 mRNA (PMID 27188386)
- [NOG protein co-treated with entinostat co-treated with dorsomorphin co-treated with 4-(5-benzo(1,3)dioxol-5-yl-4-pyridin-2-yl-1H-imidazol-2-yl)benzamide] results in increased expression of STEAP2 mRNA (PMID 27188386)
- [NOG protein co-treated with entinostat co-treated with dorsomorphin co-treated with 4-(5-benzo(1,3)dioxol-5-yl-4-pyridin-2-yl-1H-imidazol-2-yl)benzamide] results in increased expression of STEAP3 mRNA (PMID 27188386)
- [NOG protein co-treated with entinostat co-treated with dorsomorphin co-treated with 4-(5-benzo(1,3)dioxol-5-yl-4-pyridin-2-yl-1H-imidazol-2-yl)benzamide] results in increased expression of STRA6 mRNA (PMID 27188386)
- [NOG protein co-treated with entinostat co-treated with dorsomorphin co-treated with 4-(5-benzo(1,3)dioxol-5-yl-4-pyridin-2-yl-1H-imidazol-2-yl)benzamide] results in increased expression of SULT1A1 mRNA (PMID 27188386)
- [NOG protein co-treated with entinostat co-treated with dorsomorphin co-treated with 4-(5-benzo(1,3)dioxol-5-yl-4-pyridin-2-yl-1H-imidazol-2-yl)benzamide] results in increased expression of SULT1A2 mRNA (PMID 27188386)
- [NOG protein co-treated with entinostat co-treated with dorsomorphin co-treated with 4-(5-benzo(1,3)dioxol-5-yl-4-pyridin-2-yl-1H-imidazol-2-yl)benzamide] results in increased expression of SULT1C2 mRNA (PMID 27188386)
- [NOG protein co-treated with entinostat co-treated with dorsomorphin co-treated with 4-(5-benzo(1,3)dioxol-5-yl-4-pyridin-2-yl-1H-imidazol-2-yl)benzamide] results in increased expression of SUSD2 mRNA (PMID 27188386)
- [NOG protein co-treated with entinostat co-treated with dorsomorphin co-treated with 4-(5-benzo(1,3)dioxol-5-yl-4-pyridin-2-yl-1H-imidazol-2-yl)benzamide] results in increased expression of SUSD3 mRNA (PMID 27188386)
- [NOG protein co-treated with entinostat co-treated with dorsomorphin co-treated with 4-(5-benzo(1,3)dioxol-5-yl-4-pyridin-2-yl-1H-imidazol-2-yl)benzamide] results in increased expression of SVOPL mRNA (PMID 27188386)
- [NOG protein co-treated with entinostat co-treated with dorsomorphin co-treated with 4-(5-benzo(1,3)dioxol-5-yl-4-pyridin-2-yl-1H-imidazol-2-yl)benzamide] results in increased expression of SYK mRNA (PMID 27188386)
- [NOG protein co-treated with entinostat co-treated with dorsomorphin co-treated with 4-(5-benzo(1,3)dioxol-5-yl-4-pyridin-2-yl-1H-imidazol-2-yl)benzamide] results in increased expression of SYNGR1 mRNA (PMID 27188386)
- [NOG protein co-treated with entinostat co-treated with dorsomorphin co-treated with 4-(5-benzo(1,3)dioxol-5-yl-4-pyridin-2-yl-1H-imidazol-2-yl)benzamide] results in increased expression of SYNM mRNA (PMID 27188386)
- [NOG protein co-treated with entinostat co-treated with dorsomorphin co-treated with 4-(5-benzo(1,3)dioxol-5-yl-4-pyridin-2-yl-1H-imidazol-2-yl)benzamide] results in increased expression of SYT2 mRNA (PMID 27188386)
- [NOG protein co-treated with entinostat co-treated with dorsomorphin co-treated with 4-(5-benzo(1,3)dioxol-5-yl-4-pyridin-2-yl-1H-imidazol-2-yl)benzamide] results in increased expression of TAC1 mRNA (PMID 27188386)
- [NOG protein co-treated with entinostat co-treated with dorsomorphin co-treated with 4-(5-benzo(1,3)dioxol-5-yl-4-pyridin-2-yl-1H-imidazol-2-yl)benzamide] results in increased expression of TACC1 mRNA (PMID 27188386)
- [NOG protein co-treated with entinostat co-treated with dorsomorphin co-treated with 4-(5-benzo(1,3)dioxol-5-yl-4-pyridin-2-yl-1H-imidazol-2-yl)benzamide] results in increased expression of TAFA2 mRNA (PMID 27188386)
- [NOG protein co-treated with entinostat co-treated with dorsomorphin co-treated with 4-(5-benzo(1,3)dioxol-5-yl-4-pyridin-2-yl-1H-imidazol-2-yl)benzamide] results in increased expression of TAFA4 mRNA (PMID 27188386)
- [NOG protein co-treated with entinostat co-treated with dorsomorphin co-treated with 4-(5-benzo(1,3)dioxol-5-yl-4-pyridin-2-yl-1H-imidazol-2-yl)benzamide] results in increased expression of TARS1 mRNA (PMID 27188386)
- [NOG protein co-treated with entinostat co-treated with dorsomorphin co-treated with 4-(5-benzo(1,3)dioxol-5-yl-4-pyridin-2-yl-1H-imidazol-2-yl)benzamide] results in increased expression of TC2N mRNA (PMID 27188386)
- [NOG protein co-treated with entinostat co-treated with dorsomorphin co-treated with 4-(5-benzo(1,3)dioxol-5-yl-4-pyridin-2-yl-1H-imidazol-2-yl)benzamide] results in increased expression of TCF24 mRNA (PMID 27188386)
- [NOG protein co-treated with entinostat co-treated with dorsomorphin co-treated with 4-(5-benzo(1,3)dioxol-5-yl-4-pyridin-2-yl-1H-imidazol-2-yl)benzamide] results in increased expression of TCF7L1 mRNA (PMID 27188386)
- [NOG protein co-treated with entinostat co-treated with dorsomorphin co-treated with 4-(5-benzo(1,3)dioxol-5-yl-4-pyridin-2-yl-1H-imidazol-2-yl)benzamide] results in increased expression of TCIRG1 mRNA (PMID 27188386)
- [NOG protein co-treated with entinostat co-treated with dorsomorphin co-treated with 4-(5-benzo(1,3)dioxol-5-yl-4-pyridin-2-yl-1H-imidazol-2-yl)benzamide] results in increased expression of TDRD12 mRNA (PMID 27188386)
- [NOG protein co-treated with entinostat co-treated with dorsomorphin co-treated with 4-(5-benzo(1,3)dioxol-5-yl-4-pyridin-2-yl-1H-imidazol-2-yl)benzamide] results in increased expression of TDRP mRNA (PMID 27188386)
- [NOG protein co-treated with entinostat co-treated with dorsomorphin co-treated with 4-(5-benzo(1,3)dioxol-5-yl-4-pyridin-2-yl-1H-imidazol-2-yl)benzamide] results in increased expression of TENT5B mRNA (PMID 27188386)
- [NOG protein co-treated with entinostat co-treated with dorsomorphin co-treated with 4-(5-benzo(1,3)dioxol-5-yl-4-pyridin-2-yl-1H-imidazol-2-yl)benzamide] results in increased expression of TESC mRNA (PMID 27188386)
- [NOG protein co-treated with entinostat co-treated with dorsomorphin co-treated with 4-(5-benzo(1,3)dioxol-5-yl-4-pyridin-2-yl-1H-imidazol-2-yl)benzamide] results in increased expression of TES mRNA (PMID 27188386)
- [NOG protein co-treated with entinostat co-treated with dorsomorphin co-treated with 4-(5-benzo(1,3)dioxol-5-yl-4-pyridin-2-yl-1H-imidazol-2-yl)benzamide] results in increased expression of TEX15 mRNA (PMID 27188386)
- [NOG protein co-treated with entinostat co-treated with dorsomorphin co-treated with 4-(5-benzo(1,3)dioxol-5-yl-4-pyridin-2-yl-1H-imidazol-2-yl)benzamide] results in increased expression of TFAP2A mRNA (PMID 27188386)
- [NOG protein co-treated with entinostat co-treated with dorsomorphin co-treated with 4-(5-benzo(1,3)dioxol-5-yl-4-pyridin-2-yl-1H-imidazol-2-yl)benzamide] results in increased expression of TFAP2C mRNA (PMID 27188386)
- [NOG protein co-treated with entinostat co-treated with dorsomorphin co-treated with 4-(5-benzo(1,3)dioxol-5-yl-4-pyridin-2-yl-1H-imidazol-2-yl)benzamide] results in increased expression of TFCP2L1 mRNA (PMID 27188386)
- [NOG protein co-treated with entinostat co-treated with dorsomorphin co-treated with 4-(5-benzo(1,3)dioxol-5-yl-4-pyridin-2-yl-1H-imidazol-2-yl)benzamide] results in increased expression of TFPI2 mRNA (PMID 27188386)
- [NOG protein co-treated with entinostat co-treated with dorsomorphin co-treated with 4-(5-benzo(1,3)dioxol-5-yl-4-pyridin-2-yl-1H-imidazol-2-yl)benzamide] results in increased expression of TGFB1I1 mRNA (PMID 27188386)
- [NOG protein co-treated with entinostat co-treated with dorsomorphin co-treated with 4-(5-benzo(1,3)dioxol-5-yl-4-pyridin-2-yl-1H-imidazol-2-yl)benzamide] results in increased expression of THBS2 mRNA (PMID 27188386)
- [NOG protein co-treated with entinostat co-treated with dorsomorphin co-treated with 4-(5-benzo(1,3)dioxol-5-yl-4-pyridin-2-yl-1H-imidazol-2-yl)benzamide] results in increased expression of THEMIS2 mRNA (PMID 27188386)
